mmu-miR-466b-3p
Mus musculus, miRTarBase

Content: experimentally tested microRNA to target interactions; genes are those of the organism named

Weak evidence from HITS-CLIP, PMID 19536157 (3):
- Nras (Nras proto-oncogene, GTPase)
- Tas1r3 (taste receptor, type 1, member 3)
- Tdrd1 (tudor domain containing 1)

Weak evidence from HITS-CLIP, PMID 21258322 (18):
Ubac1, Nacc2, Nanog, Zfp113, Bsn, Lhfpl4, Sumf2, Gmeb1, Sass6, Pnpla3, Kcnk6, Bpifc, Slc16a10, Zfp963, Fbxl14, Gas2l3, Dzank1, Prr23a3

Weak evidence from HITS-CLIP, PMID 23142080 (10):
- Acvr2a (activin receptor IIA)
- Atp2b1 (ATPase, Ca++ transporting, plasma membrane 1)
- Cd28 (CD28 antigen)
- Csnk1g3 (casein kinase 1, gamma 3)
- Fhdc1 (FH2 domain containing 1)
- Maml3 (mastermind like transcriptional coactivator 3)
- Map3k1 (mitogen-activated protein kinase kinase kinase 1)
- Prok2 (prokineticin 2)
- Rbm47 (RNA binding motif protein 47)
- Tbc1d22b (TBC1 domain family, member 22B)

Weak evidence from HITS-CLIP, PMID 23597149 (9):
Acot11, Chek1, E2f1, Fam169b, Psd3, Slc25a46, Ss18l1, Stxbp6, Tbc1d13

Weak evidence from HITS-CLIP, PMID 25083871 (105):
- Rufy2 (RUN and FYVE domain-containing 2)
- Tigd5 (tigger transposable element derived 5)
- Sfxn4 (sideroflexin 4)
- Chic1 (cysteine-rich hydrophobic domain 1)
- Zfp874b (zinc finger protein 874b)
- Nrxn3 (neurexin III)
- Ptpn3 (protein tyrosine phosphatase, non-receptor type 3)
- Htt (huntingtin)
- 1110059G10Rik (RIKEN cDNA 1110059G10 gene)
- Pitpnb (phosphatidylinositol transfer protein, beta)
- Ca5b (carbonic anhydrase 5B)
- Prpf18 (pre-mRNA processing factor 18)
- Rps3 (ribosomal protein S3)
- Tlr4 (toll-like receptor 4)
- Cep97 (centrosomal protein 97)
- Uqcc4 (ubiquinol-cytochrome c reductase complex assembly factor 4)
- Zfp462 (zinc finger protein 462)
- Ado (2-aminoethanethiol dioxygenase)
- Strbp (spermatid perinuclear RNA binding protein)
- Tfam (transcription factor A, mitochondrial)
- Gabpb2 (GA repeat binding protein, beta 2)
- AI429214 (expressed sequence AI429214)
- Zfp446 (zinc finger protein 446)
- Uty (ubiquitously transcribed tetratricopeptide repeat containing, Y-linked)
- Pdxk (pyridoxal (pyridoxine, vitamin B6) kinase)
- Zfp760 (zinc finger protein 760)
- Akirin2 (akirin 2)
- Rbbp9 (retinoblastoma binding protein 9, serine hydrolase)
- Zfp608 (zinc finger protein 608)
- Slc16a9 (solute carrier family 16 (monocarboxylic acid transporters), member 9)
- Pgm2l1 (phosphoglucomutase 2-like 1)
- Zscan4c (zinc finger and SCAN domain containing 4C)
- Csrnp3 (cysteine-serine-rich nuclear protein 3)
- Dpy19l3 (dpy-19 like C-mannosyltransferase 3)
- Ttll7 (tubulin tyrosine ligase-like family, member 7)
- Haus2 (HAUS augmin-like complex, subunit 2)
- Iws1 (IWS1, SUPT6 interacting protein)
- Ccdc169 (coiled-coil domain containing 169)
- Snx27 (sorting nexin family member 27)
- Etfbkmt (electron transfer flavoprotein beta subunit lysine methyltransferase)
- Il15ra (interleukin 15 receptor, alpha chain)
- Gfod1 (glucose-fructose oxidoreductase domain containing 1)
- Ccna2 (cyclin A2)
- Pofut1 (protein O-fucosyltransferase 1)
- Pik3ca (phosphatidylinositol-4,5-bisphosphate 3-kinase catalytic subunit alpha)
- T2 (brachyury 2)
- Prl5a1 (prolactin family 5, subfamily a, member 1)
- Mtf1 (metal response element binding transcription factor 1)
- Rgl1 (ral guanine nucleotide dissociation stimulator,-like 1)
- Tcf21 (transcription factor 21)
- Rbm41 (RNA binding motif protein 41)
- Ephb3 (Eph receptor B3)
- Atp7a (ATPase, copper transporting, alpha polypeptide)
- Oip5 (Opa interacting protein 5)
- Prkci (protein kinase C, iota)
- Piwil2 (piwi-like RNA-mediated gene silencing 2)
- Dstyk (dual serine/threonine and tyrosine protein kinase)
- B3galnt1 (UDP-GalNAc:betaGlcNAc beta 1,3-galactosaminyltransferase, polypeptide 1)
- Cwf19l2 (CWF19 like cell cycle control factor 2)
- Actr10 (ARP10 actin-related protein 10)
- Klf8 (Kruppel-like transcription factor 8)
- Gabra2 (gamma-aminobutyric acid type A receptor subunit alpha 2)
- Rasa2 (RAS p21 protein activator 2)
- Zscan4d (zinc finger and SCAN domain containing 4D)
- Zfp941 (zinc finger protein 941)
- Fbxo45 (F-box protein 45)
- Zbtb39 (zinc finger and BTB domain containing 39)
- Lrrc75b (leucine rich repeat containing 75B)
- B3gnt2 (UDP-GlcNAc:betaGal beta-1,3-N-acetylglucosaminyltransferase 2)
- Lair1 (leukocyte-associated Ig-like receptor 1)
- Nutm2 (NUT family member 2)
- Arl15 (ADP-ribosylation factor-like 15)
- Tmem161b (transmembrane protein 161B)
- Satb2 (special AT-rich sequence binding protein 2)
- Slc9d1 (solute carrier family 9 member D1)
- Akap7 (A kinase anchor protein 7)
- Srgap3 (SLIT-ROBO Rho GTPase activating protein 3)
- Loxl3 (lysyl oxidase-like 3)
- Sec23ip (Sec23 interacting protein)
- Tnrc6b (trinucleotide repeat containing 6b)
- Crp (C-reactive protein, pentraxin-related)
- Grhl3 (grainyhead like transcription factor 3)
- Wdr5 (WD repeat domain 5)
- Tpte (transmembrane phosphatase with tensin homology)
- Cpd (carboxypeptidase D)
- Zfp354a (zinc finger protein 354A)
- Cysltr1 (cysteinyl leukotriene receptor 1)
- A630001G21Rik (RIKEN cDNA A630001G21 gene)
- Zfp955b (zinc finger protein 955B)
- Nxpe3 (neurexophilin and PC-esterase domain family, member 3)
- Casp8 (caspase 8)
- Iars2 (isoleucine-tRNA synthetase 2, mitochondrial)
- Ccdc138 (coiled-coil domain containing 138)
- Trhr (thyrotropin releasing hormone receptor)
- Cdk19 (cyclin dependent kinase 19)
- Plxna1 (plexin A1)
- Lcn5 (lipocalin 5)
- Tmem200a (transmembrane protein 200A)
- Plag1 (pleiomorphic adenoma gene 1)
- Ptdss1 (phosphatidylserine synthase 1)
- Slc35d2 (solute carrier family 35, member D2)
- Ccpg1 (cell cycle progression 1)
- Slc41a3 (solute carrier family 41, member 3)
- Wfdc12 (WAP four-disulfide core domain 12)
- Ybey (ybeY metallopeptidase)
